Protein: Skp2 (S-phase kinase-associated protein 2)
Organism: Mus musculus
Source: PhosphoSitePlus regulatory sites
Protein type: Cell cycle regulation; UBIQUITIN LIGASE; Ubiquitin conjugating system; Ubiquitin ligase
UniProt: Q9Z0Z3

Modified sites with a known effect (3):
- K68 acetylation: HPQSPPRkRVKGKGS | function: protein stabilization; intracellular localization | process: carcinogenesis, induced; cell motility, induced | note: Skp2 cytoplasmic localization | PMID 22770219
- K71 acetylation: SPPRKRVkGKGSDKD | function: protein stabilization; intracellular localization | process: carcinogenesis, induced; cell motility, induced | note: Skp2 cytoplasmic localization | PMID 22770219
- S256 phosphorylation: ATLLSSCsRLDELNL | function: molecular association, regulation; ubiquitination; phosphorylation | process: carcinogenesis, induced; cell motility, induced; transcription, induced; signaling pathway regulation | protein binding: CUL1 (induced) | note: induces ubiquitination and phosphorylation of AKT, GLUT1 transcription, induces AKT signaling | PMID 30413706
